pentose phosphate pathway (oxidative branch)
Source: HumanCyc, through Pathway Commons. Organism: Homo sapiens.
Genes (4): G6PD, H6PD, PGD, PGLS
Small molecules (4): 6-O-phosphonato-D-glucono-1,5-lactone(2-); 6-phosphonatooxy-D-gluconate; D-glucopyranose 6-phosphate; D-ribulose 5-phosphate(2-)
These relations were computed from reaction records, so a cited paper may support only one of the underlying steps.

Network:
- G6PD catalyses a step that precedes the step catalysed by H6PD [PMID 8119488, 19804362]; PGLS [PMID 3932573, 4382012, 5666113, 8119488, 10518023, 10745013 and 2 more].
- H6PD catalyses a step that precedes the step catalysed by PGD [PMID 3858849, 19804362].
- PGLS catalyses a step that precedes the step catalysed by PGD [PMID 3858849, 3932573, 3994686, 4382012, 8978909, 9920387 and 2 more].
- D-glucopyranose 6-phosphate is consumed under control of G6PD [PMID 8119488].
- 6-O-phosphonato-D-glucono-1,5-lactone(2-) is consumed under control of H6PD [PMID 2156506, 10349511, 12831846, 19804362]; PGLS [PMID 4382012, 10518023, 13575411].
- 6-phosphonatooxy-D-gluconate is consumed under control of PGD [PMID 3858849, 3932573, 3994686, 4382012, 8978909, 9920387 and 1 more].
- D-glucopyranose 6-phosphate is used to produce 6-O-phosphonato-D-glucono-1,5-lactone(2-).
- 6-O-phosphonato-D-glucono-1,5-lactone(2-) is used to produce 6-phosphonatooxy-D-gluconate [PMID 2156506, 4382012, 10349511, 12831846, 13575411].
- 6-phosphonatooxy-D-gluconate is used to produce D-ribulose 5-phosphate(2-) [PMID 3932573, 3994686, 9920387].
- G6PD controls production of 6-O-phosphonato-D-glucono-1,5-lactone(2-) [PMID 4382012, 8119488, 13575411].
- H6PD controls production of 6-phosphonatooxy-D-gluconate [PMID 2156506, 10349511, 12831846, 19804362].
- PGD controls production of D-ribulose 5-phosphate(2-) [PMID 3858849, 3932573, 3994686, 9920387].
- PGLS controls production of 6-phosphonatooxy-D-gluconate [PMID 3932573, 4382012, 10518023, 13575411].